A logical model


Species
- input: levels 0-1; fixed
- p53: levels 0-2. Ternary component (0, 1, 2) deonting p53 activity.  Nuclear Mdm2 inhibits the activity of p53 by accelerating its degradation through ubiquitination [1,2,3] and by blocking its transcriptional activity [4,5,6,7,8]  Mdm2-mediated p53 ubiquitination takes place in the nucleus in a complex with the p300/CREB- binding protein (CBP) transcriptional coactivator proteins, serving as a scaffolding [9].
- Mdm2cyt: levels 0-2. Mdm2cyt = cytoplasmic Mdm2  Multileveled component (0, 1, 2).  Mdm2 gene has a p53-independant basal expression [2,3].  p53 upregulates the level of cytoplasmic Mdm2 by activating the transcription of gene Mdm2 [4,5].  We assume that cytoplasmic Mdm2 is activated by high levels of p53.
- Mdm2nuc: levels 0-1. Mdm2nuc = nuclear Mdm2  p53 down-regulates the level of nuclear Mdm2 by inhibiting Mdm2 nuclear translocation through inactivation of the kinase Akt [2,3,4].  DNA damage has a negative influence on the level of Mdm2, by accelerating its degradation through ATM-mediated phosphorylation and auto-ubiquitination [5,6].   Following Ciliberto et al. model [7], we assume that DNA damage accelerates only the degradation of nuclear Mdm2.  We assume that nuclear Mdm2 is inhibited by low levels of p53.
- DNAdam: levels 0-1. Component representing DNA damage  High levels of p53 promote damage repair by inducing the synthesis of DNA repair proteins [1,2,3,4].

Logical rules
- p53: level 2 if not Mdm2nuc and input; otherwise 0
   inputs: input (activates), Mdm2nuc (inhibits)
   PMID 16455486, PMID 9153395, PMID 10723139, PMID 8529093, PMID 17170761, PMID 1535557
- Mdm2cyt: level 2 if p53; level 1 if not p53; otherwise 0
   inputs: p53 (activates)
   PMID 23973961, PMID 10688649, PMID 8440237, PMID 10065155
- Mdm2nuc: level 1 if Mdm2cyt:2 or (Mdm2cyt:1 and not p53 and not DNAdam); otherwise 0
   inputs: p53 (inhibits), DNAdam (inhibits), Mdm2cyt (regulates)
   PMID 11850850, PMID 12217521, PMID 11545734, PMID 15029243, PMID 15684615, PMID 15725723
- DNAdam: level 1 if DNAdam and not p53; otherwise 0
   inputs: p53 (inhibits), DNAdam (activates)
   PMID 12967652, PMID 16543940, PMID 10716425, PMID 10359074

This is newmodel (GINsim logical model, repository mouneem/ginsim-scripts).

Publication: PMID 19233211

This model is an adapted version of the logical model of the p53-mdm2 network described in Fig. 5a of Abou-Jaoudé et al. [1].

The regulatory graph describes the interactions between protein p53, the ubiquitin ligase Mdm2 in its nuclear and cytoplasmic forms, and DNA damage. It relies on  biological data taken from literature.

In short, the nuclear component of Mdm2 down-regulates the level of active p53. This occurs both by accelerating p53 degradation through ubiquitination and by blocking the transcriptional activity of p53.

Protein p53 plays a dual role. It activates the expression of Mdm2 thereby up-regulating the level of cytoplasmic Mdm2, and down-regulates the level of nuclear Mdm2 by inhibiting Mdm2 nuclear translocation through inactivation of the kinase Akt.

DNA damage has a negative influence on the level of nuclear Mdm2, by accelerating its degradation through ATM-mediated phosphorylation and auto-ubiquitination. 

Damage-induced Mdm2 destabilization enables p53 to accumulate and remain active.

Finally, high levels of p53 promote damage repair by inducing the synthesis of DNA repair proteins.